A biochemical reaction

Equation
Ferulate + H2O <=> 4-Hydroxy-3-methoxy-benzaldehyde + Acetate

Compounds
- H2O (C00001, H2O)
- Acetate (C00033, C2H4O2)
- 4-Hydroxy-3-methoxy-benzaldehyde (C00755, C8H8O3)
- Ferulate (C01494, C10H10O4)

Pathways
- Biosynthesis of various alkaloids (map00996)
- Biosynthesis of secondary metabolites (map01110)

Name of this reaction: ferulate acetate-lyase (vanillin-forming)
KEGG reaction R13324

Enzymes
- ferulate hydratase/lyase (EC 4.1.2.65)

Orthologs
- vanillin synthease (VAN, K27598)

Comment
- two-step reaction (see R13322+R13323)
